Increase, mucosal blood flow leads to Activate, mucosal defense
Key event relationship 1486, AOP-Wiki
Upstream event: Increase, mucosal blood flow
Downstream event: Activate, mucosal defense

Part of:
- Gastric ulcer formation (AOP 217)